# 3-hydroxy-L-glutamate 1-carboxy-lyase
KEGG reaction R04135

[Equation]
3-Hydroxy-L-glutamate <=> 4-Amino-3-hydroxybutanoate + CO2

[Compounds]
  CO2 (C00011, CO2)
  3-Hydroxy-L-glutamate (C03066, C5H9NO5)
  4-Amino-3-hydroxybutanoate (C03678, C4H9NO3)

[Substrate-product pairs]
  3-Hydroxy-L-glutamate / 4-Amino-3-hydroxybutanoate (RC00517)

[Enzymes]
  hydroxyglutamate decarboxylase (EC 4.1.1.16)

[Cross-references]
  RHEA: 14076
